MNXR129394: reaction in the MetaNetX namespace

Reaction: N-Succinyl-(R)-methionine = N-Succinyl-(S)-methionine
Not balanced or not checked.
Compounds:
- N-Succinyl-(R)-methionine (MNXM168590; sabiorkM:24847)
- N-Succinyl-(S)-methionine (MNXM168592; sabiorkM:24806)
EC numbers: 5.1.1

The same reaction in each source database:
- SABIO-RK 10050: N-Succinyl-(S)-methionine = N-Succinyl-(R)-methionine
